2-hydroxy-dAMP(2-) (Homo sapiens): relations recorded in HumanCyc
The pairs below are inferred automatically from reactions and complexes. Any citations are for those, not for the pair itself.

2-hydroxy-dAMP(2-) is produced from 2-hydroxy-dATP(4-) [PMID 7782328, 10373420, 10536140, 11756418, 12857738, 15133035].